Protein: GUCA1B (guanylate cyclase activator 1B)
Species: Bos taurus
Database: PhosphoSitePlus regulatory sites
Protein type: Calcium-binding
UniProt: P51177

Modified sites with a known effect (1):
- S201 phosphorylation: ISQQRRKsAMF____ | function: molecular association, regulation; intracellular localization | protein binding: 14-3-3 epsilon (induced) | note: proximal rod compartments | PMID 25058152
